Reaction catalysed:
- a 4'-hydroxyflavanone + S-adenosyl-L-methionine = a 4'-methoxyflavanone + S-adenosyl-L-homocysteine + H(+)
Rhea reactions: a 4'-hydroxyflavanone + S-adenosyl-L-methionine = a 4'-methoxyflavanone + S-adenosyl-L-homocysteine + H(+) (RHEA:31743)

Swiss-Prot proteins (1 in 1 organisms):
- Glycine max (Soybean) (Glycine hispida): C6TAY1

This is EC 2.1.1.231, flavonoid 4'-O-methyltransferase.
Other names: 4'-hydroxyisoflavone methyltransferase; isoflavone O-methyltransferase
Class: Transferases (EC 2.-.-.-) > Transferring one-carbon groups (EC 2.1.-.-) > Methyltransferases (EC 2.1.1.-)
Comments:
- The enzyme catalyzes the 4'-methylation of naringenin.
- In vitro it catalyzes the 4'-methylation of apigenin, quercetin, daidzein and genistein.
